(R)-pantothenate biosynthesis in Aliivibrio fischeri (strain ATCC 700601 / ES114) (Vibrio fischeri)

Class: Cofactor biosynthesis

Sub-pathway: (R)-pantoate from 3-methyl-2-oxobutanoate
Step 1 of 2: 3-methyl-2-oxobutanoate hydroxymethyltransferase 1, gene panB1 (VF_2169), UniProt Q5E2T2, EC 2.1.2.11
  (6R)-5,10-methylene-5,6,7,8-tetrahydrofolate + 3-methyl-2-oxobutanoate + H2O = 2-dehydropantoate + (6S)-5,6,7,8-tetrahydrofolate [RHEA:11824]
  Cofactors: Mg(2+)
  Location: Cytoplasm
  Function: Catalyzes the reversible reaction in which hydroxymethyl group from 5,10-methylenetetrahydrofolate is transferred onto alpha-ketoisovalerate to form ketopantoate.
  Evidence for the pathway: by sequence model
Step 1 of 2: 3-methyl-2-oxobutanoate hydroxymethyltransferase 2, gene panB2 (VF_A0628), UniProt Q5DZU8, EC 2.1.2.11
  (6R)-5,10-methylene-5,6,7,8-tetrahydrofolate + 3-methyl-2-oxobutanoate + H2O = 2-dehydropantoate + (6S)-5,6,7,8-tetrahydrofolate [RHEA:11824]
  Cofactors: Mg(2+)
  Location: Cytoplasm
  Evidence for the pathway: by sequence model

Sub-pathway: beta-alanine from L-aspartate
Step 1 of 1: Aspartate 1-decarboxylase, gene panP (VF_0892), UniProt Q5E6F9, EC 4.1.1.11
  L-aspartate + H(+) = beta-alanine + CO2 [RHEA:19497] PMID:28446608
  Cofactors: pyridoxal 5'-phosphate
  Evidence for the pathway: curator inference

Sub-pathway: (R)-pantothenate from (R)-pantoate and beta-alanine
Step 1 of 1: Pantothenate synthetase, gene panC (VF_2170), UniProt Q5E2T1, EC 6.3.2.1
  (R)-pantoate + beta-alanine + ATP = (R)-pantothenate + AMP + diphosphate + H(+) [RHEA:10912]
  Location: Cytoplasm
  Function: Catalyzes the condensation of pantoate with beta-alanine in an ATP-dependent reaction via a pantoyl-adenylate intermediate.
  Evidence for the pathway: by sequence model
